Organism: Aspergillus ruber (strain CBS 135680)

Member: Echilunin cytochrome P450 monooxygenase, gene echP450, UniProt A0A017SR40, EC 1.-.-.-
  preechinulin + reduced [NADPH--hemoprotein reductase] + O2 => neoechinulin A + oxidized [NADPH--hemoprotein reductase] + 2 H2O + H(+) [RHEA:73771] PMID:33381959
  Cofactors: heme
  Location: Membrane; Single-pass membrane protein
  Evidence for the pathway: experimental (PMID:33381959)
Member: Nonribosomal peptide synthetase echPS, gene echPS, UniProt A0A017SQ41, EC 6.3.2.-
  L-tryptophan + L-alanine + 2 ATP => cyclo(L-tryptophyl-L-alanyl) + 2 ADP + 2 phosphate + 2 H(+) [RHEA:73763]
  Cofactors: pantetheine 4'-phosphate
  Function: Nonribosomal peptide synthetase; part of the gene cluster that mediates the biosynthesis of echinulin family alkaloid (PubMed:29072465, PubMed:33381959). The pathway begins with the biosynthesis of the cyclic dipeptide cyclo-L-Trp-L-Ala (cyclo-TA) by the NRPS echPS via condensation of L-alanine and L-tryptophan (By similarity). The prenyltransferase echPT1 then catalyzes the first prenylation step, a reverse prenylation reaction at C2, to yield preechinulin (PubMed:33381959). Preechinulin is the substrate of the cytochrome P450 monooxygenase echP450 that catalyzes the formation of the double bond between C10 and C11 to produce neoechulin A (PubMed:33381959). The unique prenyltransferase echPT2 functions as a competitive enzyme with echP450 for preechinulin metabolization and uses preechinulin for effective regiospecific prenylations. Preechinulin is prenylated by echPT2 at C5 or C7. C7-prenylation leads to accumulation of tardioxopiperazine B without further modification by echPT2. In contrast, the C5-prenylated tardioxopiperazine A can be prenylated again by echPT2, predominantly at C7 to form echinulin or less frequently at C4 to give variecolorin L. EchPT2 also accepts neoechilunin A to produce varlecolorin G (prenylation at C5) or isoechinulin A (prenylation at C7). EchPT2 further converts isoechinulin A into dehydroechinulin. Moreover, a yet unidentified enzyme can also convert neoechilunin A into neoechilunin B by introducing a double bond between positions C14 and C17 and thus provides a further substrate to echPT2 for C5 and C7 prenylation (PubMed:33381959).
  Evidence for the pathway: by similarity
Member: Echinulin prenyltransferase 1, gene echPT1, UniProt A0A017SP50, EC 2.5.1.-
  cyclo(L-tryptophyl-L-alanyl) + dimethylallyl diphosphate => preechinulin + diphosphate [RHEA:73767] PMID:29072465, PMID:33381959
  Function: Prenyltransferase; part of the gene cluster that mediates the biosynthesis of echinulin family alkaloid (PubMed:29072465, PubMed:33381959). The pathway begins with the biosynthesis of the cyclic dipeptide cyclo-L-Trp-L-Ala (cyclo-TA) by the NRPS echPS via condensation of L-alanine and L-tryptophan (By similarity). The prenyltransferase echPT1 then catalyzes the first prenylation step, a reverse prenylation reaction at C2, to yield preechinulin (PubMed:29072465, PubMed:33381959). Preechinulin is the substrate of the cytochrome P450 monooxygenase echP450 that catalyzes the formation of the double bond between C10 and C11 to produce neoechulin A (PubMed:33381959). The unique prenyltransferase echPT2 functions as a competitive enzyme with echP450 for preechinulin metabolization and uses preechinulin for effective regiospecific prenylations. Preechinulin is prenylated by echPT2 at C5 or C7. C7-prenylation leads to accumulation of tardioxopiperazine B without further modification by echPT2. In contrast, the C5-prenylated tardioxopiperazine A can be prenylated again by echPT2, predominantly at C7 to form echinulin or less frequently at C4 to give variecolorin L. EchPT2 also accepts neoechilunin A to produce varlecolorin G (prenylation at C5) or isoechinulin A (prenylation at C7). EchPT2 further converts isoechinulin A into dehydroechinulin. Moreover, a yet unidentified enzyme can also convert neoechilunin A into neoechilunin B by introducing a double bond between positions C14 and C17 and thus provides a further substrate to echPT2 for C5 and C7 prenylation (PubMed:29072465, PubMed:33381959).
  Evidence for the pathway: experimental (PMID:29072465, PMID:33381959)
Member: Echinulin prenyltransferase 2, gene echPT2, UniProt A0A017SPL2, EC 2.5.1.-
  preechinulin + dimethylallyl diphosphate => tardioxopiperazine B + diphosphate [RHEA:73775] PMID:29072465, PMID:33381959
  preechinulin + dimethylallyl diphosphate => tardioxopiperazine A + diphosphate [RHEA:73779] PMID:29072465, PMID:33381959
  tardioxopiperazine A + dimethylallyl diphosphate => echinulin + diphosphate [RHEA:73783] PMID:29072465, PMID:33381959
  tardioxopiperazine A + dimethylallyl diphosphate => variecolorin L + diphosphate [RHEA:73787] PMID:29072465, PMID:33381959
  neoechinulin A + dimethylallyl diphosphate => variecolorin G + diphosphate [RHEA:73791] PMID:29072465, PMID:33381959
  neoechinulin A + dimethylallyl diphosphate => isoechinulin A + diphosphate [RHEA:73795] PMID:29072465, PMID:33381959
  isoechinulin A + dimethylallyl diphosphate => dehydroechinulin + diphosphate [RHEA:73799] PMID:29072465, PMID:33381959
  neoechinulin B + dimethylallyl diphosphate => isoechinulin B + diphosphate [RHEA:73803] PMID:29072465, PMID:33381959
  Function: Prenyltransferase; part of the gene cluster that mediates the biosynthesis of echinulin family alkaloid (PubMed:29072465, PubMed:33381959). The pathway begins with the biosynthesis of the cyclic dipeptide cyclo-L-Trp-L-Ala (cyclo-TA) by the NRPS echPS via condensation of L-alanine and L-tryptophan (By similarity). The prenyltransferase echPT1 then catalyzes the first prenylation step, a reverse prenylation reaction at C2, to yield preechinulin (PubMed:29072465, PubMed:33381959). Preechinulin is the substrate of the cytochrome P450 monooxygenase echP450 that catalyzes the formation of the double bond between C10 and C11 to produce neoechulin A (PubMed:33381959). The unique prenyltransferase echPT2 functions as a competitive enzyme with echP450 for preechinulin metabolization and uses preechinulin for effective regiospecific prenylations. Preechinulin is prenylated by echPT2 at C5 or C7. C7-prenylation leads to accumulation of tardioxopiperazine B without further modification by echPT2. In contrast, the C5-prenylated tardioxopiperazine A can be prenylated again by echPT2, predominantly at C7 to form echinulin or less frequently at C4 to give variecolorin L. EchPT2 also accepts neoechilunin A to produce varlecolorin G (prenylation at C5) or isoechinulin A (prenylation at C7). EchPT2 further converts isoechinulin A into dehydroechinulin. Moreover, a yet unidentified enzyme can also convert neoechilunin A into neoechilunin B by introducing a double bond between positions C14 and C17 and thus provides a further substrate to echPT2 for C5 and C7 prenylation (PubMed:29072465, PubMed:33381959).
  Evidence for the pathway: experimental (PMID:29072465, PMID:33381959)
Member: Highly reducing polyketide synthase fogA, gene fogA, UniProt A0A017SEX7, EC 2.3.1.-
  Cofactors: pantetheine 4'-phosphate
  Function: Highly reducing polyketide synthase; part of the gene cluster that mediates the biosynthesis of flavoglaucin and congeners (including aspergin, dihydroauroglaucin and auroglaucin), prenylated salicylaldehyde derivatives carrying a saturated or an unsaturated C-7 side chain (PubMed:32134669). FogA releases the carboxylic acid (8E,10E,12E)-3,5,7-trihydroxytetradeca-8,10,12-trienoic acid as its product, as well as derivatives with one and two double bonds (PubMed:32134669). FogA is indeed able to reduce the initial triketide, thus being at least partially responsible for the differently saturated heptyl side chains of flavoglaucin congeners (PubMed:32134669). The oxidoreductases fogB, fogC and fogD modify the nascent polyketide in fogA-bound form and, together, fogA, fogB, fogC and fogD are necessary for the formation of the aromatic core and the cyclized PKS products are released as salicyl alcohols (PubMed:32134669). In particular, fogB is responsible for oxidation of a hydroxyl group or reduction of remaining double bond(s) at the C-7 residue whereas fogD is probably involved in the reductive release of the modified PKS products (PubMed:32134669). The cytochrome P450 monooxygenase fogE is then responsible for the hydroxylation at C-3 of the benzene ring (PubMed:32134669). The fogE products are substrates of the prenyltransferase fogH and the prenylated benzyl alcohols are subsequently oxidized by the fogF to produce the final aryl aldehydes flavoglaucin and congeners (PubMed:32134669). The short-chain dehydrogenase fogG does not seem to be involved in the biosynthesis of the prenylated salicylaldehyde derivatives (PubMed:32134669).
  Evidence for the pathway: experimental (PMID:32134669)
Member: Cupin-domain-containing oxidoreductase fogC, gene fogC, UniProt P9WES6, EC 1.-.-.-
  Function: Cupin-domain-containing oxidoreductase; part of the gene cluster that mediates the biosynthesis of flavoglaucin and congeners (including aspergin, dihydroauroglaucin and auroglaucin), prenylated salicylaldehyde derivatives carrying a saturated or an unsaturated C-7 side chain (PubMed:32134669). The PKS fogA releases the carboxylic acid (8E,10E,12E)-3,5,7-trihydroxytetradeca-8,10,12-trienoic acid as its product, as well as derivatives with one and two double bonds (PubMed:32134669). FogA is indeed able to reduce the initial triketide, thus being at least partially responsible for the differently saturated heptyl side chains of flavoglaucin congeners (PubMed:32134669). The oxidoreductases fogB, fogC and fogD modify the nascent polyketide in fogA-bound form and, together, fogA, fogB, fogC and fogD are necessary for the formation of the aromatic core and the cyclized PKS products are released as salicyl alcohols (PubMed:32134669). In particular, fogB is responsible for oxidation of a hydroxyl group or reduction of remaining double bond(s) at the C-7 residue whereas fogD is probably involved in the reductive release of the modified PKS products (PubMed:32134669). The cytochrome P450 monooxygenase fogE is then responsible for the hydroxylation at C-3 of the benzene ring (PubMed:32134669). The fogE products are substrates of the prenyltransferase fogH and the prenylated benzyl alcohols are subsequently oxidized by the fogF to produce the final aryl aldehydes flavoglaucin and congeners (PubMed:32134669). The short-chain dehydrogenase fogG does not seem to be involved in the biosynthesis of the prenylated salicylaldehyde derivatives (PubMed:32134669).
  Evidence for the pathway: experimental (PMID:32134669)
Member: Short-chain dehydrogenase fogD, gene fogD, UniProt A0A017SE81, EC 1.1.1.-
  Function: Short-chain dehydrogenase; part of the gene cluster that mediates the biosynthesis of flavoglaucin and congeners (including aspergin, dihydroauroglaucin and auroglaucin), prenylated salicylaldehyde derivatives carrying a saturated or an unsaturated C-7 side chain (PubMed:32134669). The PKS fogA releases the carboxylic acid (8E,10E,12E)-3,5,7-trihydroxytetradeca-8,10,12-trienoic acid as its product, as well as derivatives with one and two double bonds (PubMed:32134669). FogA is indeed able to reduce the initial triketide, thus being at least partially responsible for the differently saturated heptyl side chains of flavoglaucin congeners (PubMed:32134669). The oxidoreductases fogB, fogC and fogD modify the nascent polyketide in fogA-bound form and, together, fogA, fogB, fogC and fogD are necessary for the formation of the aromatic core and the cyclized PKS products are released as salicyl alcohols (PubMed:32134669). In particular, fogB is responsible for oxidation of a hydroxyl group or reduction of remaining double bond(s) at the C-7 residue whereas fogD is probably involved in the reductive release of the modified PKS products (PubMed:32134669). The cytochrome P450 monooxygenase fogE is then responsible for the hydroxylation at C-3 of the benzene ring (PubMed:32134669). The fogE products are substrates of the prenyltransferase fogH and the prenylated benzyl alcohols are subsequently oxidized by the fogF to produce the final aryl aldehydes flavoglaucin and congeners (PubMed:32134669). The short-chain dehydrogenase fogG does not seem to be involved in the biosynthesis of the prenylated salicylaldehyde derivatives (PubMed:32134669).
  Evidence for the pathway: experimental (PMID:32134669)
Member: Cytochrome P450 monooxygenase fogE, gene fogE, UniProt A0A017SFB8, EC 1.-.-.-
  Cofactors: heme
  Location: Membrane; Single-pass membrane protein
  Function: Cytochrome P450 monooxygenase; part of the gene cluster that mediates the biosynthesis of flavoglaucin and congeners (including aspergin, dihydroauroglaucin and auroglaucin), prenylated salicylaldehyde derivatives carrying a saturated or an unsaturated C-7 side chain (PubMed:32134669). The PKS fogA releases the carboxylic acid (8E,10E,12E)-3,5,7-trihydroxytetradeca-8,10,12-trienoic acid as its product, as well as derivatives with one and two double bonds (PubMed:32134669). FogA is indeed able to reduce the initial triketide, thus being at least partially responsible for the differently saturated heptyl side chains of flavoglaucin congeners (PubMed:32134669). The oxidoreductases fogB, fogC and fogD modify the nascent polyketide in fogA-bound form and, together, fogA, fogB, fogC and fogD are necessary for the formation of the aromatic core and the cyclized PKS products are released as salicyl alcohols (PubMed:32134669). In particular, fogB is responsible for oxidation of a hydroxyl group or reduction of remaining double bond(s) at the C-7 residue whereas fogD is probably involved in the reductive release of the modified PKS products (PubMed:32134669). The cytochrome P450 monooxygenase fogE is then responsible for the hydroxylation at C-3 of the benzene ring (PubMed:32134669). The fogE products are substrates of the prenyltransferase fogH and the prenylated benzyl alcohols are subsequently oxidized by the fogF to produce the final aryl aldehydes flavoglaucin and congeners (PubMed:32134669). The short-chain dehydrogenase fogG does not seem to be involved in the biosynthesis of the prenylated salicylaldehyde derivatives (PubMed:32134669).
  Evidence for the pathway: experimental (PMID:32134669)
Member: FAD-linked oxidoreductase fogF, gene fogF, UniProt A0A017SGC7, EC 1.-.-.-
  Cofactors: FAD
  Function: FAD-linked oxidoreductase; part of the gene cluster that mediates the biosynthesis of flavoglaucin and congeners (including aspergin, dihydroauroglaucin and auroglaucin), prenylated salicylaldehyde derivatives carrying a saturated or an unsaturated C-7 side chain (PubMed:32134669). The PKS fogA releases the carboxylic acid (8E,10E,12E)-3,5,7-trihydroxytetradeca-8,10,12-trienoic acid as its product, as well as derivatives with one and two double bonds (PubMed:32134669). FogA is indeed able to reduce the initial triketide, thus being at least partially responsible for the differently saturated heptyl side chains of flavoglaucin congeners (PubMed:32134669). The oxidoreductases fogB, fogC and fogD modify the nascent polyketide in fogA-bound form and, together, fogA, fogB, fogC and fogD are necessary for the formation of the aromatic core and the cyclized PKS products are released as salicyl alcohols (PubMed:32134669). In particular, fogB is responsible for oxidation of a hydroxyl group or reduction of remaining double bond(s) at the C-7 residue whereas fogD is probably involved in the reductive release of the modified PKS products (PubMed:32134669). The cytochrome P450 monooxygenase fogE is then responsible for the hydroxylation at C-3 of the benzene ring (PubMed:32134669). The fogE products are substrates of the prenyltransferase fogH and the prenylated benzyl alcohols are subsequently oxidized by the fogF to produce the final aryl aldehydes flavoglaucin and congeners (PubMed:32134669). The short-chain dehydrogenase fogG does not seem to be involved in the biosynthesis of the prenylated salicylaldehyde derivatives (PubMed:32134669).
  Evidence for the pathway: experimental (PMID:32134669)
Member: Short-chain dehydrogenase fogG, gene fogG, UniProt A0A017SEY2, EC 1.1.1.-
  Function: Short-chain dehydrogenase; part of the gene cluster that mediates the biosynthesis of flavoglaucin and congeners (including aspergin, dihydroauroglaucin and auroglaucin), prenylated salicylaldehyde derivatives carrying a saturated or an unsaturated C-7 side chain (PubMed:32134669). The PKS fogA releases the carboxylic acid (8E,10E,12E)-3,5,7-trihydroxytetradeca-8,10,12-trienoic acid as its product, as well as derivatives with one and two double bonds (PubMed:32134669). FogA is indeed able to reduce the initial triketide, thus being at least partially responsible for the differently saturated heptyl side chains of flavoglaucin congeners (PubMed:32134669). The oxidoreductases fogB, fogC and fogD modify the nascent polyketide in fogA-bound form and, together, fogA, fogB, fogC and fogD are necessary for the formation of the aromatic core and the cyclized PKS products are released as salicyl alcohols (PubMed:32134669). In particular, fogB is responsible for oxidation of a hydroxyl group or reduction of remaining double bond(s) at the C-7 residue whereas fogD is probably involved in the reductive release of the modified PKS products (PubMed:32134669). The cytochrome P450 monooxygenase fogE is then responsible for the hydroxylation at C-3 of the benzene ring (PubMed:32134669). The fogE products are substrates of the prenyltransferase fogH and the prenylated benzyl alcohols are subsequently oxidized by the fogF to produce the final aryl aldehydes flavoglaucin and congeners (PubMed:32134669). The short-chain dehydrogenase fogG does not seem to be involved in the biosynthesis of the prenylated salicylaldehyde derivatives (PubMed:32134669).
  Evidence for the pathway: experimental (PMID:32134669)
Member: Prenyltransferase fogH, gene fogH, UniProt A0A017SEF3, EC 2.5.1.-
  Function: Prenyltransferase; part of the gene cluster that mediates the biosynthesis of flavoglaucin and congeners (including aspergin, dihydroauroglaucin and auroglaucin), prenylated salicylaldehyde derivatives carrying a saturated or an unsaturated C-7 side chain (PubMed:32134669). The PKS fogA releases the carboxylic acid (8E,10E,12E)-3,5,7-trihydroxytetradeca-8,10,12-trienoic acid as its product, as well as derivatives with one and two double bonds (PubMed:32134669). FogA is indeed able to reduce the initial triketide, thus being at least partially responsible for the differently saturated heptyl side chains of flavoglaucin congeners (PubMed:32134669). The oxidoreductases fogB, fogC and fogD modify the nascent polyketide in fogA-bound form and, together, fogA, fogB, fogC and fogD are necessary for the formation of the aromatic core and the cyclized PKS products are released as salicyl alcohols (PubMed:32134669). In particular, fogB is responsible for oxidation of a hydroxyl group or reduction of remaining double bond(s) at the C-7 residue whereas fogD is probably involved in the reductive release of the modified PKS products (PubMed:32134669). The cytochrome P450 monooxygenase fogE is then responsible for the hydroxylation at C-3 of the benzene ring (PubMed:32134669). The fogE products are substrates of the prenyltransferase fogH and the prenylated benzyl alcohols are subsequently oxidized by the fogF to produce the final aryl aldehydes flavoglaucin and congeners (PubMed:32134669). The short-chain dehydrogenase fogG does not seem to be involved in the biosynthesis of the prenylated salicylaldehyde derivatives (PubMed:32134669).
  Evidence for the pathway: experimental (PMID:32134669)

Pathway: Secondary metabolite biosynthesis in Aspergillus ruber (strain CBS 135680).
